BCKDHA (Homo sapiens): relations recorded in PathBank
The pairs below are inferred automatically from reactions and complexes. Any citations are for those, not for the pair itself.

BCKDHA catalyses a step that follows the step catalysed by ACAA2 [PMID 1429740, 2188967, 2914958, 4721607, 7649996, 7775433 and 15 more]; ALAS1 [PMID 1429740, 1939222, 2095458, 2188967, 2263504, 2365818 and 8 more]; ALDH4A1; CPT2 [PMID 1429740, 1528846, 2365818, 2914958, 3718468, 9621512]; CRAT [PMID 1429740, 2365818, 2914958, 3718468, 3759988, 9621512 and 2 more]; CS [PMID 1429740, 2188967, 2914958, 6824331, 7918575, 9792662 and 9 more]; GCAT [PMID 1429740, 2263504, 2365818, 2914958, 3718468, 9621512 and 1 more]; GLYAT [PMID 657530, 931988, 1429740, 2188967, 2365818, 2914958 and 12 more]; GPAM [PMID 2365818, 3718468, 9621512]; HADH; HADHA [PMID 2188967, 7918575, 10745006, 11839747, 15946682, 19737925]; HADHB [PMID 1429740, 2188967, 2914958, 7649996, 7775433, 7918575 and 14 more]; HSD17B10; MDH2; PPT1; SUCLG1 [PMID 1429740, 2188967, 2914958, 7918575, 9765290, 9765291 and 10 more]; SUCLG2 [PMID 1429740, 2188967, 2914958, 7918575, 9765290, 9765291 and 9 more].
BCKDHA catalyses a step that precedes the step catalysed by ALDH4A1; CRAT.